Altered Expression of ACE2 and Co-receptors of SARS-CoV-2 in the Gut Mucosa of the SIV Model of HIV/AIDS
Altered Expression of ACE2 and Co-receptors of SARS-CoV-2 in the Gut Mucosa of the SIV Model of HIV/AIDS. Shuang Hu, et al. Front Microbiol. 2022;13:879152. PMC9048205, F6

Metabolic changes in the gut during SIV infection increase vulnerability to SARS-CoV-2 infection. Representative networks of metabolites in key pathways are highlighted. SIV induced metabolic changes within inflamed gut directly impact on SARS-CoV-2 viral entry and receptor binding through modulations of linoleic acid and tryptophan transporter-B0AT1. Metabolic pathway of mitochondrial beta oxidation of short chain saturated fatty acids is altered in SIV inflamed gut, leading to mitochondrial malfunction. Tryptophan metabolism is modulated to impair T cell immunity, and dysregulated urea cycle of arginine and proline metabolism leads to intestinal inflammatory stress.
